# Diflucortolone valerate and lidocaine
KEGG drug D04692
Also called: Neriproct (TN)

## Properties
  Component: Diflucortolone valerate, Lidocaine

## Efficacy
  Hemorrhoid agent

## Classification
  Therapeutic category of drugs in Japan > 2  Agents affecting individual organs > 25  Urogenital and anal organ agents > 255  Hemorrhoidal preparations > 2559  Others

## Comment
  Therapeutic category: 2559
  Product: D04692<JP>

## Cross-references
  PubChem: 17398140
